Metabolic pathway of JWH-018 (A) and AM-2201 (B) after fungus Cunninghamella elegans incubation vs
New Synthetic Cannabinoids Metabolism and Strategies to Best Identify Optimal Marker Metabolites. Xingxing Diao, et al. Front Chem. 2019;7:109. PMC6409358, F7

Metabolic pathway of JWH-018 (A) and AM-2201 (B) after fungus Cunninghamella elegans incubation vs. human urine.

Text mining of the figure suggests these Homo sapiens genes: TOP2B, TOP2A, PNMA2
